Pathway: CTP biosynthesis via salvage pathway
Organism: Shewanella sp. (strain W3-18-1)

Class: Pyrimidine metabolism

Sub-pathway: CTP from cytidine
Step 1 of 3: Uridine kinase, gene udk (Sputw3181_1791), UniProt A1RIY2, EC 2.7.1.48
  uridine + ATP = UMP + ADP + H(+) [RHEA:16825]
  cytidine + ATP = CMP + ADP + H(+) [RHEA:24674]
  Location: Cytoplasm
  Evidence for the pathway: by sequence model
